# (+)-beta-Phellandrene
KEGG compound C09877

Properties:
Formula: C10H16
Exact mass: 136.1252
Mol weight: 136.23

Classification:
Lipids > PR  Prenol lipids > PR01 Isoprenoids > PR0102 C10 isoprenoids (monoterpenes) > PR010209 Menthane monoterpenoids
Phytochemical compounds > Terpenoids > Monoterpenoids (C10) > Cyclic monoterpenes

Cross-references:
CAS: 6153-16-8
PubChem: 12063
ChEBI: 53
LIPIDMAPS: LMPR0102090022
KNApSAcK: C00003052 C00010873
NIKKAJI: J6.467J J85.997D
